Organism: Bacillus subtilis 168
Source: SubtiWiki functional category

Genes and their functions:
- gerAA (BSU_33050): germination response to alanine
   product: part of the nutrient-gated gerAA-gerAB-gerAC ion channel
   reaction: the gerAA-gerAB-gerAC ion channel releases ions from the spore core in response to alanine to trigger Germination [PMID 37104613]; transducer the nutrient signal sensed by gerAB; triggers premature germination in response to morphological defects during sporulation [PMID 28605069]
   localization: outer surface of the inner spore membrane [PMID 23335419, 21696470]
- gerAB (BSU_33060): germination response to alanine
   product: alanine sensor of the nutrient-gated gerAA-gerAB-gerAC ion channel
   reaction: the gerAA-gerAB-gerAC ion channel releases ions from the spore core in response to L-alanine to trigger Germination [PMID 37104613]; triggers premature germination in response to morphological defects during sporulation [PMID 28605069]; binding of Li+ to trigger germination [PMID 40013823]
   localization: predicted to be an integral membrane protein with ten membrane-spanning helices [PMID 21378181]; inner spore membrane [PMID 26731423]
- gerAC (BSU_33070): germination response to L-alanine
   product: part of the nutrient-gated gerAA-gerAB-gerAC ion channel
   reaction: the gerAA-gerAB-gerAC ion channel releases ions from the spore core in response to L-alanine to trigger Germination [PMID 37104613]; triggers premature germination in response to morphological defects during sporulation [PMID 28605069]
   localization: cell membrane (according to UniProt); outer surface of the inner spore membrane [PMID 23335419, 21378181]
- gerBA (BSU_35800): germination response to the combination of glucose, fructose, and KCl
   product: part of the putative nutrient-gated gerBA-gerBB-gerBC ion channel
   reaction: the gerBA-gerBB-gerBC ion channel likely releases ions from the spore core in response to asparagine, glucose, fructose and K+ to trigger Germination, this requires the gerK locus [PMID 37104613]
   localization: spore inner membrane [PMID 21696470]
- gerBB (BSU_35810): germination
   product: part of the putative nutrient-gated gerBA-gerBB-gerBC ion channel
   reaction: the gerBA-gerBB-gerBC ion channel likely releases ions from the spore core in response to asparagine, glucose, fructose and K+ to trigger Germination, this requires the gerK locus [PMID 37104613]
   localization: spore inner membrane [PMID 21696470]
- gerBC (BSU_35820): germination
   product: part of the putative nutrient-gated gerBA-gerBB-gerBC ion channel
   reaction: the gerBA-gerBB-gerBC ion channel likely releases ions from the spore core in response to asparagine, glucose, fructose and K+ to trigger Germination, this requires the gerK locus [PMID 37104613]
   localization: outer surface of the inner spore membrane [PMID 23335419, 21685283]
- gerKA (BSU_03700): germination response to the combination of glucose, fructose, aspartate, and KCl
   product: part of the putative nutrient-gated gerKA-gerKB-gerKC ion channel
   reaction: the gerKA-gerKB-gerKC ion channel likely releases ions from the spore core in response to asparagine, glucose, fructose and K+ to trigger Germination, this requires the gerB locus [PMID 37104613]
   localization: outer surface of the inner spore membrane [PMID 23335419, 21696470]
- gerKB (BSU_03720): germination
   product: part of the putative nutrient-gated gerKA-gerKB-gerKC ion channel
   reaction: the gerKA-gerKB-gerKC ion channel likely releases ions from the spore core in response to asparagine, glucose, fructose and K+ to trigger Germination, this requires the gerB locus [PMID 37104613]
   localization: spore inner membrane [PMID 21696470]
- gerKC (BSU_03710): germination
   product: part of the putative nutrient-gated gerKA-gerKB-gerKC ion channel
   reaction: the gerKA-gerKB-gerKC ion channel likely releases ions from the spore core in response to asparagine, glucose, fructose and K+ to trigger Germination, this requires the gerB locus [PMID 37104613]
   localization: spore inner membrane [PMID 21696470]
- gerKD (BSU_03690): germination
   product: negative effector of the gerKA-gerKB-gerKC germinant receptor
   localization: membrane (according to UniProt)
- csgA (BSU_02070): spore germination
- cwlJ (BSU_02600): spore germination, degradation of the spore cortex
   product: spore coat protein, cell wall hydrolase
   effectors: activity depends on swsB [PMID 31871031]
   localization: outer edge of the spore cortex [PMID 12177332]; inner spore coat, localization depends on safA, cotE, and gerQ [PMID 31871031, 22171814]
- figP (BSU_24480): spore germination
   product: part of the spoVAF-figP heteromeric ion channel
   reaction: the spoVAF-figP ion channel releases K+ under high pressure conditions [PMID 39835809]
   localization: cell membrane (according to UniProt)
- gdh (BSU_03930): germination
   product: glucose 1-dehydrogenase (NAD)
   EC: 1.1.1.47
   reaction: Beta-D-glucose + NAD(P)+ => D-glucono-1,5-lactone + NAD(P)H (according to UniProt); Beta-D-glucose + NAD+ => D-glucono-1,5-lactone + NADH (according to UniProt)
- gerD (BSU_01550): germination
   product: lipoprotein
   reaction: required for clustering of germinant receptors in the spore inner membrane [PMID 21696470]
   localization: outer surface of the inner spore membrane [PMID 23335419, 21696470]; inner spore membrane, spore coat, cortex, germ cell wall, some GerD is also present in the soluble fraction [PMID 19332816]
- gerE (BSU_28410): regulation of sigK-dependent gene expression
   product: transcriptional regulator (LuxR-FixJ family)
- gerM (BSU_28380): germination (cortex hydrolysis) and sporulation
   product: spoIIQ recruitment factor
   reaction: required for the assembly of the basal platform of the spoIIIAH-spoIIQ transenvelope complex during sporulation [PMID 27381174]; required for the recruitment of spoIIQ to the septal membranes on the forespore side [PMID 27381174]
   localization: lipoprotein, outer forespore membrane, localization depends on spoIIIAH and spoIIQ [PMID 27381174]
- gerPA (BSU_10720): germination
- gerPB (BSU_10710): germination
- gerPC (BSU_10700): germination
- gerPD (BSU_10690): germination
- gerPE (BSU_10680): germination
- gerPF (BSU_10670): germination
- gerQ (BSU_37920): spore Germination
   product: spore coat protein
   modification: cross-linked by yabG and tgl at higher temperatures that induce germination [PMID 16751597]
   localization: inner spore coat  [PMID 19933362]
- gerT (BSU_19490): germination
   product: spore coat protein
   localization: spore coat, first assembled in foci, then spread around the developing spore in a cotE-dependent manner [PMID 17720779]
- gerW (BSU_29500): unknown
   product: germination protein
   modification: phosphorylated on Arg-125 [PMID 31221751]
   localization: in the dormant spore [PMID 23921501]
- gerY (BSU_17320): spore germination
   product: spore coat protein
   localization: Cytoplasm (Homogeneous) [PMID 16479537]; localizes around the developing and mature spore [PMID 39530705]
- gpr (BSU_25540): degradation of SASPs
   product: germination protease (degradation of SASPs)
   reaction: degradation of small, acid-soluble spore proteins (SASPs) [PMID 8478323]; Endopeptidase action with P4 Glu or Asp, P1 preferably Glu > Asp, P1' hydrophobic and P2' Ala (according to UniProt)
   localization: inner spore membrane [PMID 26731423]
- lgt (BSU_34990): lipomodification of lipoproteins
   product: prolipoprotein diacylglyceryl transferase
   EC: 2.4.99.-
   reaction: 1,2-diacyl-sn-glycero-3-phospho-(1'-sn-glycerol) + L-cysteinyl-[prolipoprotein] => H+ + S-1,2-diacyl-sn-glyceryl-L-cysteinyl-[prolipoprotein] + sn-glycerol 1-phosphate (according to UniProt)
   localization: membrane associated [PMID 18763711]
- lipC (BSU_04110): spore germination
   product: spore coat phospholipase B
   reaction: cleaves the fatty acids at the sn-1 and sn-2 positions of phospholipids [PMID 20057119]
   localization: spore coat (basement), localization depends on spoIVA [PMID 22171814, 17220230, 20057119]
- prkC (BSU_15770): regulation of growth and germination in response to muropeptides and Lipid II
   product: protein kinase
   EC: 2.7.11.1
   reaction: phosphorylation of walR on Thr-101 to stimulate its activity [PMID 26102633]; phosphorylates PrkA on Thr-217 [PMID 36041628]; phosphorylation of RodZ in response to lipid II abundance [PMID 36797487]
   effectors: activated by muropeptides [PMID 18984160]; lipid II [PMID 36797487]; gpsB, divIVA, and ezrA are required for stimulation of prkC activity [PMID 25845974]
   modification: phosphorylation on Thr-290 [PMID 17218307], autophosphorylation on multiple threonine residues [PMID 12842463, 20389117]
   localization: inner spore membrane [PMID 18984160]; membrane [PMID 12406230]; division septum [PMID 25845974]
- sleB (BSU_22930): degration of the spore cortex, germination
   product: spore cortex-lytic enzyme
   localization: outer surface of the inner spore membrane [PMID 23335419]
- spoVAD (BSU_23410): likely germination protein
   product: binding protein for DPA
   reaction: maybe involved in spore germination [PMID 22327596]; binding of both DPA(2,6) and Ca(2 )-DPA(2,6) [PMID 22328679]; forms a membrane complex with spoVAC and spoVAEB in vitro [PMID 35654455]; functions like a "plug" for the spoVAC/spoVAEB membrane channel [PMID 35654455]
   localization: cytoplasmic side of the spore inner membrane - that depends on spoVAC/spoVAEB [PMID 35654455, 23335419, 16077113]
- spoVAEA (BSU_23401): spore germination
   product: stage V sporulation germinant protein
   localization: outer surface of the spore's inner membrane [PMID 35322191, 24682327]
- spoVAEB (BSU_23402): spore germination
   product: spore germinant protein
   reaction: forms a membrane channel with spoVAC [PMID 35654455]
   localization: spore inner membrane, complex with spoVAC and spoVAD [PMID 35654455]
- spoVAF (BSU_23390): spore germination
   product: part of the spoVAF-figP heteromeric ion channel
   reaction: the spoVAF-figP ion channel releases K+ under high pressure conditions [PMID 39835809]
   localization: integral inner spore membrane protein [PMID 24682327]
- swsB (BSU_16700): required for spore cortex degradation during germination
   product: muramic-δ-lactam cyclase
   reaction: muramic acid => muramic-δ-lactam + H2O [PMID 40875325]
- tepA (BSU_16790): protein
   product: translocation-enhancing protein TepA
   reaction: degradation of SASPs in germinating spores [PMID 23927687]
   effectors: activity requires ylzJ [PMID 23927687]
   localization: inner spore membrane [PMID 26731423]
- ydgB (BSU_05570): spore germination
- yhcN (BSU_09150): efficient spore germination
   localization: forespore inner membrane (according to UniProt); membrane around foreshores from 3 hrs after onset of Sporulation [PMID 34808342]
- ykvU (BSU_13830): germination at high pressure
   product: spore cortex membrane protein
   localization: forespore membrane (according to UniProt)
- ylaJ (BSU_14800): efficient spore germination
   localization: forespore inner membrane (according to UniProt)
- ylzJ (BSU_16799): control of TepA activity
   product: germination protein
   reaction: the protein is required to allow tepA proteolytic activity otwards SASPs [PMID 23927687]
- yodN (BSU_19670): spore germination
- ypeB (BSU_22920): assembly of sleB
   product: germination protein
   localization: outer surface of the inner spore membrane [PMID 23335419]
- yqeF (BSU_25700): spore germination
- ywcE (BSU_38130): required for spore morphogenesis and germination
   product: holin
   localization: cell membrane [PMID 16159778]; spore core membran [PMID 16159778]; spore outer membran [PMID 16159778]

The category is: Germination

Parent categories: Lifestyles > Sporulation

Sub-categories: Additional germination proteins; Germinant receptors
